APOM protein (gene APOM, UniProt Q3ZBQ9, BMDBP02130)

Organism: Bos taurus
Type: enzyme
General function: Involved in lipoprotein metabolic process

Associated metabolites
Cholesterol